12-hydroxy-5,8,10-heptadecatrienoic acid
Homo sapiens, Comparative Toxicogenomics Database, MeSH C008033

Interactions in context:
- arzanol inhibits the reaction [[PTGS1 protein results in increased metabolism of Arachidonic Acid] which results in increased chemical synthesis of 12-hydroxy-5,8,10-heptadecatrienoic acid] (PMID 20933508)
- [PTGS1 protein results in increased metabolism of Arachidonic Acid] which results in increased chemical synthesis of 12-hydroxy-5,8,10-heptadecatrienoic acid (PMID 20933508)
- [Sulfasalazine results in decreased activity of TBXAS1 protein] which results in decreased chemical synthesis of 12-hydroxy-5,8,10-heptadecatrienoic acid (PMID 2572437)
